MNXR196242: deoxynogalonate:oxygen oxidoreductase

Reaction: nogalonate (MNXM1372527) + H(+) (MNXM1) + H2O (WATER) = deoxynogalonate (MNXM1372578) + O2 (MNXM735438)
Mass and charge balanced.
Compounds:
- nogalonate (MNXM1372527; chebi:84897), C20H12O8, charge -2, SMILES CC(=O)CC(=O)C1=C(CC(=O)[O-])C=C2C(=O)C3=CC=CC([O-])=C3C(=O)C2=C1O
- H(+) (MNXM1; mnx:PROTON), H, charge 1, SMILES [H+]
- H2O (WATER; mnx:WATER), H2O, charge 0, SMILES [H]O[H]
- deoxynogalonate (MNXM1372578; chebi:84900), C20H15O7, charge -1, SMILES CC(=O)CC(=O)C1=C(CC(=O)[O-])C=C2CC3=CC=CC(O)=C3C(=O)C2=C1O
- O2 (MNXM735438; chebi:15379), O2, charge 0, SMILES O=O
EC numbers: 1.13.12.22 (deoxynogalonate monooxygenase)

The same reaction in each source database:
- KEGG R09327 (deoxynogalonate:oxygen oxidoreductase): Deoxynogalonate + Oxygen <=> Nogalonate + H2O
- MetaCyc RXN-16270: deoxynogalonate + dioxygen => nogalonate + H2O
- Rhea 45056: deoxynogalonate + O2 = nogalonate + H2O + H(+)
